OptFlux repository model iYali4: Transport, ER to Golgi
Organism: Yarrowia lipolytica CLIB122
40 reactions.

reaction | equation | compartment | EC | gene rule | PMID
ceramide-2' (sphinganine:n-C24:0OH) transport | ceramide-2'-(C24) [endoplasmic reticulum] ⇌ ceramide-2'-(C24) [Golgi] | several | - | - | -
ceramide-2' (sphinganine:n-C26:0OH) transport | ceramide-2'-(C26) [endoplasmic reticulum] ⇌ ceramide-2'-(C26) [Golgi] | several | - | - | -
ceramide-3 (Phytosphingosine:n-C24:0OH) transport | ceramide-3-(C24) [endoplasmic reticulum] ⇌ ceramide-3-(C24) [Golgi] | several | - | - | -
ceramide-3 (Phytosphingosine:n-C26:0OH) transport | ceramide-3-(C26) [endoplasmic reticulum] ⇌ ceramide-3-(C26) [Golgi] | several | - | - | -
ceramide transport | ceramide-1-(C24) [Golgi] ⇌ ceramide-1-(C24) [endoplasmic reticulum] | several | - | - | -
ceramide transport | ceramide-2-(C24) [Golgi] ⇌ ceramide-2-(C24) [endoplasmic reticulum] | several | - | - | -
ceramide transport | ceramide-4-(C24) [Golgi] ⇌ ceramide-4-(C24) [endoplasmic reticulum] | several | - | - | -
ceramide transport | ceramide-1-(C26) [Golgi] ⇌ ceramide-1-(C26) [endoplasmic reticulum] | several | - | - | -
ceramide transport | ceramide-2-(C26) [Golgi] ⇌ ceramide-2-(C26) [endoplasmic reticulum] | several | - | - | -
ceramide transport | ceramide-4-(C26) [Golgi] ⇌ ceramide-4-(C26) [endoplasmic reticulum] | several | - | - | -
IPC transport | inositol-P-ceramide A (C24)_C48H96NO11P [Golgi] ⇌ inositol-P-ceramide A (C24)_C48H96NO11P [endoplasmic reticulum] | several | - | - | -
IPC transport | inositol-P-ceramide B (C24)_C48H96NO12P [Golgi] ⇌ inositol-P-ceramide B (C24)_C48H96NO12P [endoplasmic reticulum] | several | - | - | -
IPC transport | inositol-P-ceramide B' (C24)_C48H96NO12P [Golgi] ⇌ inositol-P-ceramide B' (C24)_C48H96NO12P [endoplasmic reticulum] | several | - | - | -
IPC transport | inositol-P-ceramide C (C24)_C48H96NO13P [Golgi] ⇌ inositol-P-ceramide C (C24)_C48H96NO13P [endoplasmic reticulum] | several | - | - | -
IPC transport | inositol-P-ceramide D (C24)_C48H96NO14P [Golgi] ⇌ inositol-P-ceramide D (C24)_C48H96NO14P [endoplasmic reticulum] | several | - | - | -
IPC transport | inositol-P-ceramide A (C26)_C50H100NO11P [Golgi] ⇌ inositol-P-ceramide A (C26)_C50H100NO11P [endoplasmic reticulum] | several | - | - | -
IPC transport | inositol-P-ceramide B (C26)_C50H100NO12P [Golgi] ⇌ inositol-P-ceramide B (C26)_C50H100NO12P [endoplasmic reticulum] | several | - | - | -
IPC transport | inositol-P-ceramide B' (C26)_C50H100NO12P [Golgi] ⇌ inositol-P-ceramide B' (C26)_C50H100NO12P [endoplasmic reticulum] | several | - | - | -
IPC transport | inositol-P-ceramide C (C26)_C50H100NO13P [Golgi] ⇌ inositol-P-ceramide C (C26)_C50H100NO13P [endoplasmic reticulum] | several | - | - | -
IPC transport | inositol-P-ceramide D (C26)_C50H100NO14P [Golgi] ⇌ inositol-P-ceramide D (C26)_C50H100NO14P [endoplasmic reticulum] | several | - | - | -
M(IP)2C transport | inositol phosphomannosylinositol phosphoceramide A (C24)_C60H117NO24P2 [Golgi] ⇌ inositol phosphomannosylinositol phosphoceramide A (C24)_C60H117NO24P2 [endoplasmic reticulum] | several | - | - | -
M(IP)2C transport | inositol phosphomannosylinositol phosphoceramide B (C24)_C60H117NO25P2 [Golgi] ⇌ inositol phosphomannosylinositol phosphoceramide B (C24)_C60H117NO25P2 [endoplasmic reticulum] | several | - | - | -
M(IP)2C transport | inositol phosphomannosylinositol phosphoceramide B' (C24)_C60H117NO25P2 [Golgi] ⇌ inositol phosphomannosylinositol phosphoceramide B' (C24)_C60H117NO25P2 [endoplasmic reticulum] | several | - | - | -
M(IP)2C transport | inositol phosphomannosylinositol phosphoceramide C (C24)_C60H117NO26P2 [Golgi] ⇌ inositol phosphomannosylinositol phosphoceramide C (C24)_C60H117NO26P2 [endoplasmic reticulum] | several | - | - | -
M(IP)2C transport | inositol phosphomannosylinositol phosphoceramide D (C24)_C60H117NO27P2 [Golgi] ⇌ inositol phosphomannosylinositol phosphoceramide D (C24)_C60H117NO27P2 [endoplasmic reticulum] | several | - | - | -
M(IP)2C transport | inositol phosphomannosylinositol phosphoceramide A (C26)_C62H121NO24P2 [Golgi] ⇌ inositol phosphomannosylinositol phosphoceramide A (C26)_C62H121NO24P2 [endoplasmic reticulum] | several | - | - | -
M(IP)2C transport | inositol phosphomannosylinositol phosphoceramide B (C26)_C62H121NO25P2 [Golgi] ⇌ inositol phosphomannosylinositol phosphoceramide B (C26)_C62H121NO25P2 [endoplasmic reticulum] | several | - | - | -
M(IP)2C transport | inositol phosphomannosylinositol phosphoceramide B' (C26)_C62H121NO25P2 [Golgi] ⇌ inositol phosphomannosylinositol phosphoceramide B' (C26)_C62H121NO25P2 [endoplasmic reticulum] | several | - | - | -
M(IP)2C transport | inositol phosphomannosylinositol phosphoceramide C (C26)_C62H121NO26P2 [Golgi] ⇌ inositol phosphomannosylinositol phosphoceramide C (C26)_C62H121NO26P2 [endoplasmic reticulum] | several | - | - | -
M(IP)2C transport | inositol phosphomannosylinositol phosphoceramide D (C26)_C62H121NO27P2 [Golgi] ⇌ inositol phosphomannosylinositol phosphoceramide D (C26)_C62H121NO27P2 [endoplasmic reticulum] | several | - | - | -
MIPC transport | mannosylinositol phosphorylceramide A (C24)_C54H106NO16P [Golgi] ⇌ mannosylinositol phosphorylceramide A (C24)_C54H106NO16P [endoplasmic reticulum] | several | - | - | -
MIPC transport | mannosylinositol phosphorylceramide B (C24)_C54H106NO17P [Golgi] ⇌ mannosylinositol phosphorylceramide B (C24)_C54H106NO17P [endoplasmic reticulum] | several | - | - | -
MIPC transport | mannosylinositol phosphorylceramide B' (C24)_C54H106NO17P [Golgi] ⇌ mannosylinositol phosphorylceramide B' (C24)_C54H106NO17P [endoplasmic reticulum] | several | - | - | -
MIPC transport | mannosylinositol phosphorylceramide C (C24)_C54H106NO18P [Golgi] ⇌ mannosylinositol phosphorylceramide C (C24)_C54H106NO18P [endoplasmic reticulum] | several | - | - | -
MIPC transport | mannosylinositol phosphorylceramide D (C24)_C54H106NO19P [Golgi] ⇌ mannosylinositol phosphorylceramide D (C24)_C54H106NO19P [endoplasmic reticulum] | several | - | - | -
MIPC transport | mannosylinositol phosphorylceramide A (C26)_C56H110NO16P [Golgi] ⇌ mannosylinositol phosphorylceramide A (C26)_C56H110NO16P [endoplasmic reticulum] | several | - | - | -
MIPC transport | mannosylinositol phosphorylceramide B (C26)_C56H110NO17P [Golgi] ⇌ mannosylinositol phosphorylceramide B (C26)_C56H110NO17P [endoplasmic reticulum] | several | - | - | -
MIPC transport | mannosylinositol phosphorylceramide B' (C26)_C56H110NO17P [Golgi] ⇌ mannosylinositol phosphorylceramide B' (C26)_C56H110NO17P [endoplasmic reticulum] | several | - | - | -
MIPC transport | mannosylinositol phosphorylceramide C (C26)_C56H110NO18P [Golgi] ⇌ mannosylinositol phosphorylceramide C (C26)_C56H110NO18P [endoplasmic reticulum] | several | - | - | -
MIPC transport | mannosylinositol phosphorylceramide D (C26)_C56H110NO19P [Golgi] ⇌ mannosylinositol phosphorylceramide D (C26)_C56H110NO19P [endoplasmic reticulum] | several | - | - | -